Pathway figure: Cancer cell dormancy by CAF-secreted FN and TGF‐B
Paper: Cross-talk between cancer-associated fibroblasts and dormant cancer cells: current status and promising therapeutic potential. Jiayue Liu, et al. Cancer Cell Int. 2026;26(NA). PMC12817440, F2
Automatic matches of the figure's words to Homo sapiens gene names (unchecked): EGFR, SRC, TGFBR3, SMAD1, CDK4

Caption: Regulation of cancer cell dormancy by CAF-secreted FN and TGF‐β. CAFs secrete FN and TGF‐β to modulate the balance between dormancy and proliferation. A high P38/low ERK signaling ratio promotes dormancy, and Inhibition of ERK signaling pathway-related factors leads to cancer cell dormancy. Inhibition of ERK signaling induces cancer cell dormancy. TGF-β and IL-8, associated with CAFs, contribute to a quiescent phenotype in cancer cells uPA: urokinase plasminogen activator, MLC: myosin light chain, CDK4: cyclin-dependent kinase 4
